Possible Homo sapiens genes, matched automatically to the figure's text: TH, NPS, SLN
Possible Mus musculus genes, matched automatically to the figure's text: Th, Ps, Nps, Sln

Caption: Nano-drug delivery systems and antibody drugs involved caveolin-1-mediated pathways in endothelial cells and tumor cells. (A) Albumin-related nano-drugs pass through adjacent endothelial cells by transcytosis to increase tumor accumulation; (B) Examples of antibody drugs and nano-based drug delivery systems for caveolin-mediated endocytosis to increase antitumor effects. Anti-tumor drugs or certain siRNA or DNA could be encapsulated in specific nanocarriers to enter tumor cells through caveolin-mediated pathways and arrive in ER or Golgi complex and bypass lysosomal degradation during intracellular trafficking. (C) Intracellular biofate of some nano-drugs in caveolin-mediated pathway; (D) Functional polymeric nanoparticles (PBEAGA-CPT) possess rapid extravasation on endothelial cells and rapid transcytosis in tumor cells to achieve deep penetration in tumor cells.
Paper: The role of caveolin-1 in the biofate and efficacy of anti-tumor drugs and their nano-drug delivery systems. Canyu Yang, et al. Acta Pharm Sin B. 2021 Apr;11(4):961-977. PMC8105775, F2
Pathway figure: Caveolin-1 in the biofate and efficacy of anti-tumor drugs and their nano-drug delivery systems
